Possible Homo sapiens genes, matched automatically to the figure's text: ROCK1, ROCK2, SRF, FHOD3, RHOA

Caption: RhoA/ROCKs closely participate in the development of multiple pathological changes in heart failure. ROCK1 and ROCK2 are cleaved by caspase-3 and granzyme B, respectively, resulting in active ROCK1 and ROCK2 kinase fragments, which facilitate cardiomyocyte apoptosis. ROCK2 promotes cardiac hypertrophy through 1) increasing the expression of SRF-targeted cardiac fetal genes; and 2) increasing the expression and activity of pro-hypertrophic gene FHOD3. ROCKs also promote cardiac fibrosis through activating MRTF/SRF pathway and YAP/TAZ-TEAD pathway in myofibroblasts. In addition, ROCKs promote pulmonary hypertension through enhancing vasocontraction and inhibiting nitric oxide production. SRF: serum response factor; FHOD3: formin homology 2 domain containing 3; MTRF: myocardin-related transcription factor; YAP: yes-associated protein; TAZ: transcriptional coactivator with PDZ-binding motif; TEAD: transcriptional enhancer factor TEF; RV: right ventricle.
Paper: Rho kinase signaling and cardiac physiology. Yuan Dai, et al. Curr Opin Physiol. 2018 Feb;1:14-20. PMC5842951, Figure 1
Pathway figure: Rho kinase signaling and cardiac physiology
